Organism: Homo sapiens

Complexes listed under this subunit:
1. TGFBR1, [this subunit], TGFBR3 [Guide2Pharma]
2. [this subunit], TGFB2 [PDB; PDB:5tx4, PDB:5ty4]
3. TGFbeta_receptor2: [this subunit], ACVR1 [CellPhoneDB]
4. ACVR1_TGFbR: TGFBR1, [this subunit], ACVR1 [CellChatDB]
5. ACVR1B_[this subunit]: ACVR1B, [this subunit] [CellChatDB, Cellinker]
6. ACVR1C_[this subunit]: [this subunit], ACVR1C [CellChatDB, Cellinker]
7. TGF-beta receptor: TGFBR1, [this subunit], ACVR1C [Compleat; PMID 14612425]
8. TGF-beta-receptor type II homodimer complex: [this subunit] [CORUM; PMID 7521335]
9. TGF-beta-receptor-PAR6 complex: TGFBR1, [this subunit], PARD6A [CORUM, Compleat; PMID 15761148]
10. TGF-beta-receptor-Strap complex: TGFBR1, [this subunit], ACVR1C, STRAP [Compleat; PMID 9856985]
11. transforming growth factor beta receptor complex: ENG, TGFBR1, [this subunit] [Compleat; PMID 1326540]
12. TGF-beta receptor II-TGF-beta1 complex: TGFB1, [this subunit] [CORUM, Compleat; PMID 7521335, 16289576]
13. Ubiquitin E3 ligase (SMURF2, SMAD7) - TGF(beta): SMAD7, TGFBR1, [this subunit], SMURF2 [CORUM, Compleat; PMID 11163210]
14. TGF-beta receptor II-TGF-beta3 complex: TGFB3, [this subunit] [CORUM, Compleat, PDB; PMID 16289576, 11850637; PDB:1ktz]
15. TGF-beta-2-TGFR complex: TGFBR1 x2, [this subunit] x2, TGFB2 x2 [ComplexPortal; PMID 22943793, 14755292, 9389648, 20207738]
16. TGFbeta_receptor1: TGFBR1, [this subunit] [CellChatDB, CellPhoneDB, ICELLNET, KEGG-MEDICUS, SPIKE; PMID 8242743, 1333888, 7693660]
17. TGF-beta receptor II-TGF-beta receptor I-TGF-beta3 complex: TGFB3 x2, TGFBR1 x2, [this subunit] x2 [CORUM, Compleat, ComplexPortal, PDB; PMID 9389648, 16289576, 8819159, 14755292, 1333888, 19073914, 22943793, 18243111, 11850637; PDB:2pjy, PDB:3eo1, PDB:1tgj, PDB:1ktz, PDB:1tgk]
18. TGF-beta receptor II-TGF-beta receptor I-TGF-beta1 complex: TGFB1 x2, TGFBR1 x2, [this subunit] x2 [CORUM, Compleat, ComplexPortal, PDB; PMID 9389648, 25209176, 9311995, 12065756, 14755292, 8679613, 8051105, 1333888, 20207738, 22943793, 16289576; PDB:3kfd, PDB:1kld, PDB:4kv5, PDB:1klc, PDB:1kla]

Subunit: TGFBR2